Curated chemical-gene interactions, Comparative Toxicogenomics Database
Organism: Oryctolagus cuniculus

Interactions in context:
- the compound inhibits the reaction [[Lipopolysaccharides co-treated with IFNG protein] results in increased abundance of Nitric Oxide] (PMID 12620498)

Compound: Ursodeoxycholic Acid (MeSH D014580)
